Reaction class: C4a-C6a:*-O6a:O4a+R-O6a+R
KEGG reaction class RC00071 (atom-type changes at the reaction centre, the different atoms and the matched atoms)

[Substrate-product pairs]
Carboxylate / Aldehyde
Aldehyde / Fatty acid

[Reactions]
Aldehyde + NAD+ + H2O <=> Carboxylate + NADH + H+ (R00538)
Aldehyde + Acceptor + H2O <=> Carboxylate + Reduced acceptor (R00544)
Aldehyde + NAD+ + H2O <=> Fatty acid + NADH + H+ (R00631)
Aldehyde + NADP+ + H2O <=> Carboxylate + NADPH + H+ (R00634)
Aldehyde + Oxygen + H2O <=> Carboxylate + Hydrogen peroxide (R00635)
Aldehyde + Acceptor + H2O <=> Fatty acid + Reduced acceptor (R00638)
Aldehyde + H2O + 2 Oxidized ferredoxin <=> Carboxylate + 2 Reduced ferredoxin + 2 H+ (R07158)
Aldehyde + Quinone + H2O <=> Carboxylate + Hydroquinone (R10911)
Aldehyde + Quinone + H2O <=> Fatty acid + Hydroquinone (R10912)
Aldehyde + H2O + Oxidized ferredoxin <=> Carboxylate + 2 Reduced ferredoxin + H+ (R13386)
Aldehyde + Oxidized flavodoxin + H2O <=> Carboxylate + Reduced flavodoxin (R13670)

[Pathways]
Fatty acid degradation (rn00071)

[Orthologs]
aldehyde dehydrogenase (NAD+) [EC:1.2.1.3] (K00128)
aldehyde dehydrogenase family 9 member A1 [EC:1.2.1.47 1.2.1.3] (K00149)
aldehyde dehydrogenase family 7 member A1 [EC:1.2.1.31 1.2.1.8 1.2.1.3] (K14085)
